SUM1 (SGD:S000002718)
GO-CAM causal activity model. Organism: Saccharomyces cerevisiae S288C.

Annotated activities:
- SUM1 has DNA replication origin binding [PMID 16077008]
- SUM1 has DNA-binding transcription repressor activity, RNA polymerase II-specific [PMID 12832469]
- SUM1 has RNA polymerase II cis-regulatory region sequence-specific DNA binding [PMID 12832469]
- SUM1 acts in negative regulation of transcription by RNA polymerase II (part of mitotic cell cycle) [PMID 10562556]
- SUM1 acts in silent mating-type cassette heterochromatin formation [PMID 16077008]
- SUM1 acts in positive regulation of DNA-templated DNA replication initiation [PMID 16077008]
- SUM1 has sequence-specific DNA binding [PMID 19158363]
Other statements:
- SUM1 (located in nucleus) [PMID 8754829]